Organism: Homo sapiens

Steps in order:

Step 1. IL33 binds IL1RL1
Inputs: IL1RL1 (IL33R) [plasma membrane] + IL33 [extracellular region]
Outputs: IL1RL1:IL33 [plasma membrane]
Inhibitors (-): IL33:IL1RL1-2 [extracellular region]
Interleukin-1 receptor-like 1 (IL1RL1, ST2), known for many years to be an orphan receptor within the IL1 receptor family, can bind Interleukin-33 (IL33) (Schmitz et al. 2005). The functional IL33 receptor is a heteromeric receptor complex consisting of IL1RL1 and Interleukin-1 receptor accessory protein (IL1RAP1) (Chackerian et al. 2007, Lingel et al. 2009). IL33 is found constitutively in the nucleus of endothelial cells where it can bind histone H2A-H2B (Roussel et al. 2008) leading to poorly understood intracrine gene regulatory functions (Carriere et al. 2007, Martin et al. 2013). It can be passively released from damaged cells, hence it has been termed an alarmin or damage-associated molecular pattern (DAMP), though IL33 is also released by undamaged cells (Lefrancais & Cayrol 2012).
Where:
  IL1RL1:IL33 = complex of IL1RL1 (IL33R), IL33
  IL33:IL1RL1-2 = complex of IL1RL1-2 (IL33R), IL33
PMID: 24230466, 19559631, 17185418, 26784265, 17675517, 19836339, 16286016, 23306193, 18688256
Next: step 2

Step 2. IL33:IL1RL1 binds IL1RAP-1
Inputs: IL1RAP-1 + IL1RL1:IL33
Outputs: IL33:IL1RL1:IL1RAP-1
Takes place in: plasma membrane
The Interleukin-33 (IL33):Interleukin-1 receptor-like 1 (IL1RL1, ST2) complex binds the membrane-associated form of Interleukin-1 receptor accessory protein (IL1RAP-1).
After IL33:IL1RL1 ligand binding, IL1RL1 undergoes a conformational change, which allows the recruitment of IL1RAP-1 (Lingel et al. 2009, Liu et al. 2013).
Where:
  IL33:IL1RL1:IL1RAP-1 = complex of IL1RAP-1, IL1RL1:IL33
PMID: 23980170, 19836339

Participating genes (3): IL1RAP, IL33, IL33R

Pathway: Interleukin-33 signaling
Reactome R-HSA-9014843; GO: interleukin-33-mediated signaling pathway (GO:0038172)

Part of: Interleukin-1 family signaling

Interleukin-33 (IL33) cytokine is a member of the Interleukin-1 family. It can be classified as an alarmin because it is released into the extracellular space during cell damage. It acts as an endogenous danger signal (Liew et al. 2010).]
The gene product is biologically active (full-length IL33). Its potency has been reported to increase significantly (up to 30x) after cleavage at the N-terminus by inflammatory proteases such as Cathepsin G (CTSG) and Neutrophil elastase (ELANE) (Lefrançais et al. 2012, Lefrançais et al. 2014) but others have suggested that processing inactivates IL33 (Cayrol & Girard 2009). IL33 can act as an extracellular ligand and an intracellular signaling molecule (Martin et al. 2013, 2016). Full-length IL33 has a nuclear localization sequence and can translocate to the nucleus, where it binds heterochromatin (Moussion et al. 2008, Carriere et al. 2007, Roussel et al. 2008, Kuchler et al. 2008, Sundlisaeter et al. 2012, Baekkevold et al. 2003). IL33 that has undergone proteolytic processing is unable to translocate to the nucleus (Martin et al. 2013, Ali et al. 2010).
Binding of extracellular IL33 to its receptor Interleukin-1 receptor-like 1 (IL1RL1, suppression of tumorigenicity 2, ST2) initiates several cellular signaling pathways. Cell injury or death are the dominant mechanisms by which IL33 reaches the extracellular environment, IL33 is not actively secreted by cells (Martin et al. 2016, Kaczmarek et al. 2013, Vancamelbeke et al. 2017). Because IL33 is expressed constitutively by endothelial and epithelial cells it is immediately available to the extracellular microenvironment after cell injury and necrosis (Lefrançais et al. 2012). Increases in extracellular ATP or mechanical stress correlate with increased IL33 secretion by mast cells or cardiomyocytes, respectively (Shimokawa et al. 2017, Kakkar et al. 2012, Zhao et al. 2012, Sanada et al. 2007, Chen et al. 2015).
Soluble IL1RL1 (IL1RL1 Isoform C, ST2V) (Iwahana et al. 2005, Tominaga et al. 1999) shares the extracellular components of IL1RL1, including the ligand binding domain, but lacks the transmembrane and intracellular components of IL1RL1 (Kakkar et al. 2008, Iwahana et al. 1999). The IL33-IL1RL1 complex recruits a co-receptor, most commonly IL1 receptor accessory protein (IL1RAP, IL-1RAcP) (Schmitz et al. 2005, Lingel et al. 2009, Palmer et al. 2008, Liu et al. 2013).
PMID: 20035719, 22809957, 20081870, 23438821, 26784265, 19836339, 23306193, 18688256, 28650209, 18787100, 19439663, 24230466, 12819012, 22215666, 18827826, 10491084, 27640624, 10527832, 25941360, 18836528, 23980170, 28514691, 22307629, 16286016, 15566939, 25313073, 17185418, 17492053, 21871564, 18450470